BLNK: pathway-derived functional interactions
Reactome functional interaction network. Organism: Homo sapiens.

- BLNK acts on [activation, same complex, shared input] VAV2.
- BLNK acts on [activation] SHC1.
- BLNK acts on [catalysis] RAC1.
- BLNK acts on and is acted on by [activation, catalysis, same complex, shared input] GRB2, SOS1.
- BLNK acts on and is acted on by [catalysis, same complex, shared input] BTK, CD79A, CD79B, IGHD, IGHM, IGHV, IGHV1-2, IGHV1-46, IGHV1-69, IGHV2-5, IGHV2-70, IGHV3-11, IGHV3-13, IGHV3-23, IGHV3-30, IGHV3-33, IGHV3-48, IGHV3-53, IGHV3-7, IGHV3-9, IGHV4-34, IGHV4-39, IGHV4-59, IGHV7-81, IGKC, IGKV1-12, IGKV1-16, IGKV1-17, IGKV1-33, IGKV1-39, IGKV1-5, IGKV1D-12, IGKV1D-16, IGKV2-29, IGKV2-30, IGKV2D-28, IGKV2D-30, IGKV2D-40, IGKV3-11, IGKV3-15, IGKV3-20, IGKV3D-20, IGKV4-1, IGKV5-2, IGLC1, IGLC2, IGLC3, IGLC6, IGLC7, IGLV, IGLV1-40, IGLV1-44, IGLV1-47, IGLV1-51, IGLV2-11, IGLV2-14, IGLV2-23, IGLV2-8, IGLV3-1, IGLV3-19, IGLV3-21, IGLV3-25, IGLV3-27, IGLV6-57, IGLV7-43, NCK1, PLCG2, SH3KBP1, SYK, VAV1.
- BLNK acts on and is inhibited (-) by [activation, inhibition] INPP5D.
- BLNK is acted on by [catalysis, same complex, shared input] LYN.
- BLNK is acted on by [expression control] EP300, PAX5, SPI1.
- BLNK is functionally linked, without direction, to [same complex, shared input] CBL, CD72, ITK, PLCG1, SOS2, VAV3.
- BLNK is functionally linked, without direction, to [same complex] BLK, FGR, FYN, HCK, LCK, SRC, YES1, ZAP70.
- BLNK is functionally linked, without direction, to [same reaction] CD19.
- BLNK is functionally linked, without direction, to [shared input] PTPN6.
- BLNK is inhibited by (-) [inhibition] IBTK, SH3BP5.